A compound

Properties:
Formula: C10H12
Exact mass: 132.0939
Mol weight: 132.20

The compound described above: Dicyclopentadiene
KEGG compound C14411

Cross-references:
CAS: 77-73-6
PubChem: 17395411
NIKKAJI: J9.241J
